Kinetic measurements of one enzymatic reaction
Armoracia rusticana: peroxidase (EC 1.11.1.7), PRXC1C (P15233), PRXC1B (P15232). Source: Stereospecificity of horseradish peroxidase (PMID 15653431).
  - forward direction

Reaction: H2O2 + Isoproterenol <-> 2 H2O + Oxidized donor (SABIO-RK)